SynGO synapse annotation of Ppp1r9b
GO-CAM causal activity model. Organism: Rattus norvegicus.
Rationale: Figure 3: "RU144 (Fig. 3) and RU145 (not shown) were used to examine the distribution of the protein in rat brain by immunohistochemistry. The two antibodies gave identical staining patterns. At the light microscopic level, immunoreactivity appeared as very numerous small puncta, 0.5-1 μm in diameter (Fig. 3C). These immunoreactive puncta were abundant in the neuropil of virtually all brain regions examined. In the areas examined by electron microscopy (hippocampus and caudatoputamen), these puncta were resolved as dendritic spines (Fig. D and E). Immunoreactivity was intense in the spine neck and especially in the spine head, and disappeared abruptly at the junction between the spine neck and dendritic shaft (Fig. 3E). Within dendritic spines, immunoreaction product adhered to the cytoplasmic surface of the plasmalemma, the spine apparatus, and the postsynaptic density. Light microscopy showed that the intensity of dendritic spine immunoreactivity varied from region to region. The strongest immunoreactivity was present in the hippocampal formation and moderate levels were seen in caudatoputamen and dorsal thalamus (Fig. 3A)." "Immunoreactivity is not present in axon terminals (AT) or in the dendritic shaft (Den).". Experimental description: results: "Neuronal Distribution of the PP1 Binding Protein. RU144 (Fig. (Fig.3)3) and RU145 (not shown) were used to examine the distribution of the protein in rat brain by immunohistochemistry." "Antibody Production and Purification. The synthetic peptide DNGRAPDMAPEEVDESKKEDFSEAC (residues 367-390) was provided by Janet Crawford (W. M. Keck Foundation, Yale University). For immunization of rabbits, 5 mg of peptide was conjugated to 33 mg thyroglobulin (Sigma) using glutaraldehyde. Crude sera were affinity purified against the immunization peptide coupled to SulfoLink (Pierce)."
Gene products: Ppp1r9b

Annotated activities:
1. activity of Ppp1r9b [PMID 9275233]
   occurs in: extrinsic component of postsynaptic membrane (part of glutamatergic synapse (part of hippocampal formation)) [PMID 9275233]

2. activity of Ppp1r9b [PMID 9275233]
   occurs in: extrinsic component of postsynaptic membrane (part of glutamatergic synapse (part of hypothalamus)) [PMID 9275233]